cis-hydroxy-prenyl-tRNA synthase (3-hydroxy-3-methylglutaryl-CoA transporter, ?, UniProt Z0Z000)

Organism: not recorded

Function:
3-hydroxy-3-methylglutaryl-CoA transporter is a predicted transporter localized to the mitochondria inner membrane that is theorized to import 3-hydroxy-3-methylglutaryl-CoA into the mitochondrial matrix from the cytosol.

Reactions catalysed:
N6-dimethylallyladenosine37 in tRNA + Oxygen + reduced electron acceptor => cis-hydroxy-prenyl-tRNA + oxidized electron acceptor + Water